Equation: descarbamoylnovobiocin + carbamoyl phosphate = novobiocin + phosphate
Left side:
- descarbamoylnovobiocin [descarbamoylnovobiocin(1−)]: CHEBI:73955; formula C30H34NO10, charge -1; SMILES CO[C@@H]1[C@@H](O)[C@@H](O)[C@H](Oc2ccc3c([O-])c(NC(=O)c4ccc(O)c(CC=C(C)C)c4)c(=O)oc3c2C)OC1(C)C
- carbamoyl phosphate [carbamoyl phosphate(2−)]: CHEBI:58228; formula CH2NO5P, charge -2; SMILES NC(=O)OP(=O)([O-])[O-]
Right side:
- novobiocin [novobiocin(1−)]: CHEBI:71339; formula C31H35N2O11, charge -1; SMILES CO[C@@H]1[C@@H](OC(N)=O)[C@@H](O)[C@H](Oc2ccc3c([O-])c(NC(=O)c4ccc(O)c(CC=C(C)C)c4)c(=O)oc3c2C)OC1(C)C
- phosphate [hydrogenphosphate]: CHEBI:43474; formula HO4P, charge -2; SMILES O=P([O-])([O-])O
Reaction SMILES (left to right): CO[C@@H]1[C@@H](O)[C@@H](O)[C@H](OC2=C(C)C3=C(C=C2)C([O-])=C(NC(=O)C2=CC=C(O)C(CC=C(C)C)=C2)C(=O)O3)OC1(C)C.NC(=O)OP(=O)([O-])[O-]>>CO[C@@H]1[C@@H](OC(N)=O)[C@@H](O)[C@H](OC2=C(C)C3=C(C=C2)C([O-])=C(NC(=O)C2=CC=C(O)C(CC=C(C)C)=C2)C(=O)O3)OC1(C)C.O=P([O-])([O-])O
Status: approved, chemically balanced.

Enzymes curated in Swiss-Prot (1 proteins, 1 organisms):
- Streptomyces niveus (Streptomyces spheroides): novN (Q9L9F4; experimental; PMID:14694473)

Literature: PMID:19857499, PMID:14694473

Enzyme classification: EC 2.1.3.12, decarbamoylnovobiocin carbamoyltransferase
Cross-references: MetaCyc RXN-14546; KEGG R06772
Rhea entry RHEA:36659.
